A human disease entry

Genes
GYS1 (glycogen synthase 1)

Pathways
Starch and sucrose metabolism (hsa00500)

Networks
Glycogen metabolism (nt06017)

Name of this disease: Glycogen storage disease type 0b
KEGG disease H01949
Also called: Muscle glycogen synthase deficiency
Category: Inherited metabolic disorder

Glycogen storage disease type 0b (GSD-0b), also known as muscle glycogen synthase deficiency, is an autosomal recessive disorder of glycogen metabolism. GSD-0b is caused by mutations in the GYS1 gene, which encodes muscle glycogen synthase. The role of muscle and heart glycogen is to provide critical energy during bursts of activity and sustained muscle work. It has been reported that patients showed muscle fatigability, hypertrophic cardiomyopathy, and an abnormal heart rate and blood pressure while exercising.

Parent group
Glycogen storage disease
Muscle glycogen storage disease

Classification
Human diseases in ICD-11 classification > 05 Endocrine, nutritional or metabolic diseases > Metabolic disorders > Inborn errors of metabolism > 5C51  Inborn errors of carbohydrate metabolism
Pathway-based classification of diseases > Carbohydrate metabolism > nt06017  Glycogen metabolism

Cross-references
ICD-11: 5C51.3
MeSH: C566917
OMIM: 611556

References
Cameron JM et al. Identification of a novel mutation in GYS1 (muscle-specific glycogen synthase) resulting in sudden cardiac death, that is diagnosable from skin fibroblasts. Mol Genet Metab 98:378-82 (2009) doi:10.1016/j.ymgme.2009.07.012
Kollberg G et al. Cardiomyopathy and exercise intolerance in muscle glycogen storage disease 0. N Engl J Med 357:1507-14 (2007) doi:10.1056/NEJMoa066691
